NrdR regulon
Lactobacillus brevis ATCC 367, RegPrecise 3

Biological process: Deoxyribonucleotide biosynthesis
Effector: Deoxyribonucleotides
Regulator family: NrdR
Regulator locus tag: LVIS_1039
Regulog: NrdR - Lactobacillaceae
Regulator type: Transcription factor
Regulation mode: repressor
Size: 8 genes in 5 operons
Method: comparative genomics reconstruction; positions are relative to the first gene's start codon

Regulated operons:
Operon nrdH-nrdE-nrdF
  Sites: ACACCATATTTGGTAG at -126 (score 4.5); CTACCAAATATGGTGT at -94 (score 4.6)
  nrdH (LVIS_0597): Glutaredoxin-like protein NrdH
  nrdE (LVIS_0596): Ribonucleotide reductase of class Ib (aerobic), alpha subunit (EC 1.17.4.1)
  nrdF (LVIS_0595): Ribonucleotide reductase of class Ib (aerobic), beta subunit (EC 1.17.4.1)
Operon nrdJ-pduO
  Sites: TAACTATATATTGTAT at -77 (score 5.3); CTACCATATATAGCAT at -45 (score 4.6)
  nrdJ (LVIS_1898): Ribonucleotide reductase of class II (coenzyme B12-dependent) (EC 1.17.4.1)
  pduO (LVIS_1897): Cob(I)alamin adenosyltransferase PduO (EC 2.5.1.17)
Operon dgk1
  Sites: CCACGATATATTGTCT at -100 (score 4.8); GTACAATATGTGGTGT at -68 (score 4.9)
  dgk1 (LVIS_1711): Deoxyadenosine kinase (EC 2.7.1.76) / Deoxyguanosine kinase (EC 2.7.1.113)
Operon pnuN
  Sites: CCACAATATATTGTGT at -82 (score 5.8); GTACTAAATATAGAAA at -41 (score 3.5)
  pnuN (LVIS_0311): NrdR-regulated deoxyribonucleotide transporter, PnuC-like
Operon dgk2
  Sites: GTACACTATATCTTGT at -41 (score 3.6); ACACTATATCTTGTAT at -39 (score 5.7)
  dgk2 (LVIS_1520): Deoxyadenosine kinase (EC 2.7.1.76) / Deoxyguanosine kinase (EC 2.7.1.113)
